[L-Asp(4-L-Arg)]n+1 (cpd20961) in ModelSEED biochemistry

formula C20H36N10O9, charge 0

KEGG C19713

Formed in:
- ATP + L-Arginine + [L-Asp(4-L-Arg)]n-L-Asp <=> ADP + Phosphate + H+ + [L-Asp(4-L-Arg)]n+1 (rxn16436, EC 6.3.2.30)
Consumed in:
- H2O + 2 [L-Asp(4-L-Arg)]n+1 <=> [L-Asp(4-L-Arg)]n + L-Asp(4-L-Arg) (rxn16568, EC 3.4.15.6)